Pathway figure: Pathway network and MAPK signaling
Paper: Intramuscular preadipocytes impede differentiation and promote lipid deposition of muscle satellite cells in chickens. Liping Guo, et al. BMC Genomics. 2018;19:838. PMC6258484, F5
Possible Homo sapiens genes, matched automatically to the figure's text: DAO, MPI, GRB2, SRF, THM, ATF2, TNF, MAX, FAS, DAXX, CD14, TAB2, ECSIT, NLK, FLNA, CCK, SLA, MEF2C

Caption: Pathway network and MAPK signaling. a The pathway network of interconnected signals was constructed based on the KEGG pathway database and literature. The calcium signaling pathway and MAPK signaling pathway were the two most interactive pathways. The calcium signaling pathway tightly interacted with pathways related to muscle contraction, and MAPK signaling interplayed with cell junction-related pathways. b The MAPK signaling pathway was enriched in the present study. The DEG are highlighted in red. The MAPK signaling pathway contains 4 distinct cascades, ERK1/2, JNK/MAPK, p38-MAPK, and ERK5. Few DEG were enriched in ERK1/2 signaling, but several DEG were enriched in JNK signaling
